Gut microbiota, alteration
Key event 1954, AOP-Wiki

Level of organisation: Organ
Upstream events: Dysregulation, ACE2 expression and activity
Taxa (evidence): Homo sapiens (high), rhesus macaques (high), cynomolgus monkeys (moderate), Mus musculus (high)
Life stages: All life stages (high)
Sex: Male (high), Female (high)

Part of:
- Binding of S-protein to ACE2 in enterocytes induces ACE2 dysregulation leading to gut dysbiosis (AOP 428, as key event)

How it works:
Gut dysbiosis features one or more of the following non-mutually exclusive characteristics 1,2:
-
Bloom of pathobionts (members of the commensal microbiota that have the potential to cause pathology). Such bacteria are typically present at low relative abundances but proliferate when aberrations occur in the intestinal ecosystem
-
Loss of commensals, the reduction or complete loss of normally residing members of the microbiota, which can be the consequence of microbial killing or diminished bacterial proliferation
-
Loss of diversity, characteristic of disease-associated dysbiosis

How it is measured or detected:
Among the culture independent methods, nucleic acids (amplicon sequencing, WGS, metatranscriptomics), proteins (metaproteomics) and metabolites (metabolomics) based methodologies are used to obtain the taxonomical and/or the functional profiles of the gut microbiome 12.
The comparative analysis between meta-data obtained from the profiling of different groups (e.g. healthy vs diseased subjects) is used to detect dysbiosis.
Comparative analysis of TAXONOMIC SIGNATURES - Gut microbiome diversity measurements include alpha diversity (among the commonly used estimators there are: Shannon index, Chao1 index, Operational Taxonomic Unit (OTU) richness, Simpson index, Faith’s Phylogenetic diversity, and Abundance-based Coverage Estimators (ACE) index); beta diversity (e.g. UniFrac, Bray-Curtis dissimilarity).
To qualify the term dysbiosis, several indexes have been defined and applied (Table 1, references in the table are detailed in 13) 13. Such indexes, interpreted in the context of the clinical findings, may help to characterize diseases and adverse conditions, predict treatment outcomes, and provide information other than the commonly used alpha and beta diversity assessments.
The Firmicutes/Bacteroidetes (F/B) ratio is widely accepted to have an important influence in maintaining normal intestinal homeostasis. Increased or decreased F/B ratio is used as an indicator of dysbiosis 14. However, other compositional changes at family, genus, or species level, might be more relevant than the Firmicutes/Bacteroidetes ratio.
Comparative analysis of FUNCTIONAL SIGNATURES - It has been noted by several groups that function seems more highly conserved across samples than across taxa, suggesting that function is more resilient across communities than the individual strains that come and go 15. In contrast to the indexes described above, evidence of functional dysbiosis are obtained by comparing e.g. metagenomic functional compositions predicted from the Kyoto Encyclopedia of Genes and Genomes (KEGG) database 16, proportions of Clusters of Orthologous Groups (COG) encoding proteins, functional states based on peptides and/or proteins identified by MS 17, metabolomic profiles 18.

Taxonomic applicability:
Homo sapiens
nonhuman primate model (Rhesus macaques and cynomolgus macaques)9

References:
References
-
Hooks and O’Malley. Dysbiosis and Its Discontents. mBio 8 (2017).
-
Levy, M., Kolodziejczyk, A., Thaiss, C. et al. Dysbiosis and the immune system. Nat Rev Immunol 17, 219–232 (2017).
-
Zuo T, Zhang F, Lui GCY, Yeoh YK, Li AYL, Zhan H, et al. Alterations in Gut Microbiota of Patients With COVID-19 During Time of Hospitalization. Gastroenterology. 159:944–55 e8. (2020).
-
Gu S, Chen Y, Wu Z, Chen Y, Gao H, Lv L, et al. Alterations of the Gut Microbiota in Patients With Coronavirus Disease 2019 or H1N1 Influenza. Clin Infect Dis. 71:2669–78 (2020).
-
Petrillo M, Brogna C, Cristoni S et al. Increase of SARS-CoV-2 RNA load in faecal samples prompts for rethinking of SARS-CoV-2 biology and COVID-19 epidemiology. F1000Research, 10:370 (2021).
-
Gubernatorova EO, Gorshkova EA, Polinova AI, Drutskaya MS. IL-6: Relevance for immunopathology of SARS-CoV-2. Cytokine Growth Factor Rev. 53:13–24 (2020).
-
Yeoh YK, Zuo T, Lui GC, Zhang F, Liu Q, Li AY, et al. Gut microbiota composition reflects disease severity and dysfunctional immune responses in patients with COVID-19. Gut. 70:698–706 (2021).
-
Forslund, S.K., Chakaroun, R., Zimmermann-Kogadeeva, M. et al. Combinatorial, additive and dose-dependent drug–microbiome associations. Nature (2021).
-
Sokol H, Contreras V, Maisonnasse P, et al. SARS-CoV-2 infection in nonhuman primates alters the composition and functional activity of the gut microbiota. Gut Microbes. 13(1):1-19 (2021).
-
Saraswati S and Sitaraman R. Aging and the human gut microbiota—from correlation to causality. Front. Microbiol. 5:764 (2015).
-
O’Toole P W and Jeffery I B. Gut microbiota and aging. Science 350, 1214-1215 (2015)
-
Ursell LK, Metcalf JL, Parfrey LW, Knight R. Defining the human microbiome. Nutr Rev. 70 Suppl 1(Suppl 1):S38-S44. (2012).
-
Wei S, Bahl MI, Baunwall SMD, Hvas CL, Licht TR. Determining Gut Microbial Dysbiosis: a Review of Applied Indexes for Assessment of Intestinal Microbiota Imbalances. Appl Environ Microbiol. 87(11):e00395-21. (2021).
-
Stojanov, S.; Berlec, A.; Štrukelj, B. The Influence of Probiotics on the Firmicutes/Bacteroidetes Ratio in the Treatment of Obesity and Inflammatory Bowel disease. Microorganisms 8, 1715. (2020).
-
Human Microbiome Project Consortium. Structure, function and diversity of the healthy human microbiome. Nature 486:207–214. (2012).
-
Wang WL, Xu SY, Ren ZG, Tao L, Jiang JW, Zheng SS. Application of metagenomics in the human gut microbiome. World J Gastroenterol 21(3):803-814 (2015).
-
Sajulga R, Easterly C, Riffle M, Mesuere B, Muth T, Mehta S, et al. Survey of metaproteomics software tools for functional microbiome analysis. PLoS ONE 15(11): e0241503. (2020).
-
Peter E. Larsen, Yang Dai, Metabolome of human gut microbiome is predictive of host dysbiosis, GigaScience, 4, s13742–015–0084–3. (2015).